Organism: Homo sapiens

Regulation collected from pathway and interaction resources:
1. Binding partners, no direction known: HNRNPH1 [HINT, HuRI, IntAct; PMID 35271311, 32296183]

Intercellular roles and location: intracellular

Target: MRPL53
Identifier: Q96EL3
Protein name: Large ribosomal subunit protein mL53